tRNA containing 2'-O-methylguanosine (cpd12571) in ModelSEED biochemistry

formula C11H13N5O11P2R2, charge -2, mass 766.0; SMILES *OP(=O)([O-])OC[C@H]1O[C@@H](n2cnc3c(=O)[nH]c(N)nc32)[C@H](OC)[C@@H]1OP(=O)([O-])O*

Synonyms: 2'-O-methylguanosine(2922) in 27S pre-rRNA; 2-O-MeGuan-34-tRNAs; 2-O-methylguanosine-2922-in-27S-pre-rRNA; a 2'-O-methylguanosine in rRNA; a 2'-O-methylguanosine in tRNAtyr; a 2'-O-methylguanosine34 in tRNA; a 2-O-methylguanosine2922 in 27S pre-rRNA; an rRNA containing 2'-O-methylguanosine

KEGG C04545; MetaCyc 2-O-MeGuan-34-tRNAs, 2-O-methylguanosine-2922-in-27S-pre-rRNA, TYR-tRNA-Containing-2O-MeGuanosine

Formed in:
- S-Adenosyl-L-methionine + tRNA <=> S-Adenosyl-homocysteine + tRNA containing 2'-O-methylguanosine (rxn06279, EC 2.1.1.34)
- S-Adenosyl-L-methionine + tRNA guanine <=> S-Adenosyl-homocysteine + H+ + tRNA containing 2'-O-methylguanosine (rxn11564, EC 2.1.1.34)
- S-Adenosyl-L-methionine + 16S-rRNA-guanine-1207 <=> S-Adenosyl-homocysteine + H+ + tRNA containing 2'-O-methylguanosine (rxn42003, EC 2.1.1.167, 2.1.1.205)